Polypeptide chain elongation in Rhodopseudomonas palustris (strain BisB5)

Class: Protein biosynthesis

Member: Elongation factor P, gene efp (RPD_2504), UniProt Q137K5
  Location: Cytoplasm
  Function: Involved in peptide bond synthesis. Stimulates efficient translation and peptide-bond synthesis on native or reconstituted 70S ribosomes in vitro. Probably functions indirectly by altering the affinity of the ribosome for aminoacyl-tRNA, thus increasing their reactivity as acceptors for peptidyl transferase.
  Evidence for the pathway: by sequence model
